One subsystem of Dikicioglu2018 - Genome-scale metabolic model of Saccharomyces cerevisiae including comprehensive iron metabolism network (BioModels MODEL1709260000), a genome-scale metabolic model of Saccharomyces cerevisiae S288C: 47 reactions and 39 genes.
The model assigns no subsystems; reactions are grouped by the KEGG pathway of their KEGG reaction, so a group may be only a fragment of its pathway.

- 3',5'-cyclic GMP + H2O → GMP + H+ in the cytoplasm. 3',5'-cyclic-nucleotide phosphodiesterase, encoded by PDE2.
- ATP + GMP → ADP + GDP in the cytoplasm. guanylate kinase, encoded by GUK1.
- adenine + PRPP → AMP + diphosphate in the cytoplasm. adenine phosphoribosyltransferase, encoded by APT1. PMID 9864350.
- adenosine + ATP → ADP + AMP + H+ in the cytoplasm. adenosine kinase, encoded by ADO1.
- ATP → 3',5'-cyclic AMP + diphosphate in the cytoplasm. adenylate cyclase, encoded by CYR1.
- 3',5'-cyclic AMP + H2O → AMP + H+ in the cytoplasm. 3',5'-cyclic-nucleotide phosphodiesterase, encoded by PDE1 or PDE2.
- AMP + ATP → 2 ADP in the cytoplasm. adenylate kinase, encoded by ADK1.
- AMP + ATP → 2 ADP in the mitochondrion. adenylate kinase, encoded by ADK2.
- ADP + ATP + H+ → P(1),P(4)-bis(5'-adenosyl) tetraphosphate + phosphate in the cytoplasm. ATP adenylyltransferase, encoded by APA2.
- H2O + P(1),P(4)-bis(5'-adenosyl) tetraphosphate ⇌ 2 ADP + 2 H+ in the cytoplasm. Ap4A hydrolase, encoded by HNT2.
- ATP + dGMP ⇌ ADP + dGDP in the cytoplasm. deoxyguanylate kinase (dGMP:ATP), encoded by GUK1.
- ATP + dGDP → ADP + dGTP in the cytoplasm. nucleoside diphosphate kinase, encoded by YNK1.
- guanine + PRPP → diphosphate + GMP in the cytoplasm. guanine phosphoribosyltransferase, encoded by HPT1.
- hypoxanthine + PRPP → diphosphate + IMP in the cytoplasm. hypoxanthine phosphoribosyltransferase (Hypoxanthine), encoded by HPT1.
- H2O + IMP → inosine + phosphate in the cytoplasm. 5'-nucleotidase (IMP), encoded by ISN1. PMID 12735798.
- GTP + IMP + L-aspartate → adenylo-succinate + GDP + 2 H+ + phosphate in the cytoplasm. adenylosuccinate synthase, encoded by ADE12.
- adenylo-succinate ⇌ AMP + fumarate in the cytoplasm. adenylosuccinate lyase, encoded by ADE13.
- H2O + IMP + NAD → H+ + NADH + xanthosine-5-phosphate in the cytoplasm. IMP dehydrogenase, encoded by IMD2 or IMD3 or IMD4. PMID 11003640.
- ATP + H2O + L-glutamine + xanthosine-5-phosphate → AMP + diphosphate + GMP + 2 H+ + L-glutamate in the cytoplasm. GMP synthase, encoded by GUA1.
- phosphoribosyl-formamido-carboxamide ⇌ H2O + IMP in the cytoplasm. inosine monophosphate cyclohydrolase, encoded by ADE16 or ADE17.
- ADP + H2O → AMP + H+ + phosphate in the cytoplasm. nucleoside diphosphatase, encoded by YND1. PMID 10409709.
- GDP + H2O → GMP + H+ + phosphate in the cytoplasm. nucleoside diphosphatase, encoded by YND1. PMID 10409709.
- H2O + IDP → H+ + IMP + phosphate in the cytoplasm. nucleoside diphosphatase, encoded by YND1.
- ATP + GDP → ADP + GTP in the cytoplasm. nucleoside diphosphate kinase, encoded by YNK1.
- ATP + IDP → ADP + ITP in the cytoplasm. nucleoside diphosphate kinase, encoded by YNK1.
- ATP + dIDP ⇌ ADP + dITP in the cytoplasm. nucleoside diphosphate kinase, encoded by YNK1.
- GDP + H2O → GMP + H+ + phosphate in the Golgi. nucleoside-diphosphatase (GDP), Golgi, encoded by GDA1.
- H2O + L-glutamine + PRPP → 5-phosphoribosylamine + diphosphate + L-glutamate in the cytoplasm. phosphoribosylpyrophosphate amidotransferase, encoded by ADE4.
- 5-phosphoribosylamine + ATP + L-glycine → 5-phospho-ribosyl-glycineamide + ADP + H+ + phosphate in the cytoplasm. phosphoribosylglycinamidine synthetase, encoded by ADE57.
- 10-formyl-THF + 5-phospho-ribosyl-glycineamide → 5'-phosphoribosyl-N-formylglycineamide + H+ + THF in the cytoplasm. glycinamide ribotide transformylase, encoded by ADE8.
- 5'-phosphoribosyl-N-formylglycineamide + ATP + H2O + L-glutamine → 5'-phosphoribosyl-N-formylglycineamidine + ADP + H+ + L-glutamate + phosphate in the cytoplasm. 5'-phosphoribosylformyl glycinamidine synthetase, encoded by ADE6.
- 5'-phosphoribosyl-N-formylglycineamidine + ATP → 5'-phosphoribosyl-5-aminoimidazole + ADP + 2 H+ + phosphate in the cytoplasm. phopshoribosylaminoimidazole synthetase, encoded by ADE57.
- 5'-phosphoribosyl-5-aminoimidazole + CO2 + ATP + H2O → H+ + phosphoribosyl-carboxy-aminoimidazole + ADP + phosphate in the cytoplasm. phosphoribosylaminoimidazole-carboxylase, encoded by ADE2.
- ATP + L-aspartate + phosphoribosyl-carboxy-aminoimidazole → 5'-phosphoribosyl-4-(N-succinocarboxamide)-5-aminoimidazole + ADP + H+ + phosphate in the cytoplasm. phosphoribosyl amino imidazolesuccinocarbozamide synthetase, encoded by ADE1.
- 5'-phosphoribosyl-4-(N-succinocarboxamide)-5-aminoimidazole → AICAR + fumarate in the cytoplasm. adenylosuccinate lyase (AICAR), encoded by ADE13.
- 10-formyl-THF + AICAR ⇌ phosphoribosyl-formamido-carboxamide + THF in the cytoplasm. phosphoribosylaminoimidazolecarboxamide formyltransferase, encoded by ADE16 or ADE17.
- ADP + H+ + phosphoenolpyruvate → ATP + pyruvate in the cytoplasm. pyruvate kinase, encoded by CDC19 or PYK2. PMID 6185493.
- ATP + TRX1 → dATP + H2O + TRX1 disulphide in the cytoplasm. ribonucleoside-triphosphate reductase (ATP), encoded by TRX2.
- GTP + TRX1 → dGTP + H2O + TRX1 disulphide in the cytoplasm. ribonucleoside-triphosphate reductase (GTP), encoded by TRX2.
- ATP + H+ + sulphate → 5'-adenylyl sulfate + diphosphate in the cytoplasm. sulfate adenylyltransferase, encoded by MET3. PMID 197388.
- 5'-adenylyl sulfate + ATP → 3'-phospho-5'-adenylyl sulfate + ADP + H+ in the cytoplasm. adenylyl-sulfate kinase, encoded by MET14. PMID 1654509.
- 9H-xanthine + PRPP → diphosphate + xanthosine-5-phosphate in the cytoplasm. xanthine phosphoribosyltransferase, encoded by XPT1.
- ATP + dADP → ADP + dATP in the cytoplasm. nucleoside diphosphate kinase, encoded by YNK1.
- ADP + TRX1 + 2e-14 ironIII → dADP + H2O + TRX1 disulphide + 2e-14 ironIII in the cytoplasm. ribonucleotide reductase, encoded by (RNR1 or RNR4 or RNR3) and RNR2.
- ADP [nucleus] + TRX1 [nucleus] + 2e-14 ironIII [cytoplasm] → dADP [nucleus] + H2O [nucleus] + TRX1 disulphide [nucleus] + 2e-14 ironIII [cytoplasm]. ribonucleotide reductase, encoded by (RNR1 or RNR4 or RNR3) and RNR2.
- GDP + TRX1 + 2e-14 ironIII → dGDP + H2O + TRX1 disulphide + 2e-14 ironIII in the cytoplasm. ribonucleotide reductase, encoded by (RNR1 or RNR4 or RNR3) and RNR2.
- GDP [nucleus] + TRX1 [nucleus] + 2e-14 ironIII [cytoplasm] → dGDP [nucleus] + H2O [nucleus] + TRX1 disulphide [nucleus] + 2e-14 ironIII [cytoplasm]. ribonucleotide reductase, encoded by (RNR1 or RNR4 or RNR3) and RNR2.

Genes: PDE1, PDE2, ISN1, ADE6, APT1, ADO1, CYR1, ADK1, ADK2, ADE13, ADE12, MET14, HNT2, APA2, GUK1, ADE8, GUA1, HPT1, IMD2, IMD3, IMD4, ADE16, ADE17, YND1, YNK1, GDA1, ADE57, ADE1, ADE2, ADE4, CDC19, PYK2, TRX2, RNR1, RNR4, RNR3, RNR2, MET3, XPT1

Subsystem: Purine metabolism